Organism: Bordetella petrii (strain ATCC BAA-461 / DSM 12804 / CCUG 43448 / CIP 107267 / Se-1111R)

Sub-pathway: glutathione from L-cysteine and L-glutamate
Step 1 of 2: Glutamate--cysteine ligase, gene gshA (Bpet0395), UniProt A9HYE0, EC 6.3.2.2
  L-cysteine + L-glutamate + ATP = gamma-L-glutamyl-L-cysteine + ADP + phosphate + H(+) [RHEA:13285]
  Evidence for the pathway: by sequence model

Pathway: glutathione biosynthesis (sulfur metabolism) in Bordetella petrii (strain ATCC BAA-461 / DSM 12804 / CCUG 43448 / CIP 107267 / Se-1111R).
